L-valine biosynthesis in Chelativorans sp. (strain BNC1)

Class: Amino-acid biosynthesis

Sub-pathway: L-valine from pyruvate
Step 2 of 4: Ketol-acid reductoisomerase (NADP(+)), gene ilvC (Meso_1496), UniProt Q11I83, EC 1.1.1.86
  (2R)-2,3-dihydroxy-3-methylbutanoate + NADP(+) = (2S)-2-acetolactate + NADPH + H(+) [RHEA:22068]
  (2R,3R)-2,3-dihydroxy-3-methylpentanoate + NADP(+) = (S)-2-ethyl-2-hydroxy-3-oxobutanoate + NADPH + H(+) [RHEA:13493]
  Cofactors: Mg(2+)
  Evidence for the pathway: by sequence model
